A compound

## Properties
* Formula: C9H11NO2
* Exact mass: 165.0790
* Mol weight: 165.19

## Reactions
* 1-(Methylnitrosoamino)-4-(3-pyridinyl)-1,4-butanediol <=> this compound + N-Nitrosomethanamine (R09434)
* this compound <=> gamma-Hydroxy-3-pyridinebutanoate (R09439)

## Pathways
* Metabolism of xenobiotics by cytochrome P450 (map00980)
* Chemical carcinogenesis - DNA adducts (map05204)

The compound described above: 5-(3-Pyridyl)-2-hydroxytetrahydrofuran
KEGG compound C19578

## Cross-references
* CAS: 53798-73-5
* PubChem: 124490250
* ChEBI: 82572
